DCK (HGNC:2704)
Organism: Homo sapiens
Type: Gene Ontology causal activity model
Gene products: DCK

Activities:
1. deoxyguanosine kinase activity, enabled by DCK [direct assay: PMID 2539852]